MNXR168574: reaction in the MetaNetX namespace

Reaction: (9Z)-tetradecenoyl-CoA (MNXM1103805) + (R)-carnitine (MNXM1105737) = O-(9Z)-tetradecenoyl-(R)-carnitine (MNXM147223) + CoA (MNXM727276)
Mass and charge balanced.
Compounds:
- (9Z)-tetradecenoyl-CoA (MNXM1103805; chebi:65060), C35H56N7O17P3S, charge -4, SMILES CCCC/C=C\CCCCCCCC(=O)SCCNC(=O)CCNC(=O)[C@H](O)C(C)(C)COP(=O)([O-])OP(=O)([O-])OC[C@H]1O[C@@H](N2C=NC3=C2N=CN=C3N)[C@H](O)[C@@H]1OP(=O)([O-])[O-]
- (R)-carnitine (MNXM1105737; chebi:16347), C7H15NO3, charge 0, SMILES C[N+](C)(C)C[C@H](O)CC(=O)[O-]
- O-(9Z)-tetradecenoyl-(R)-carnitine (MNXM147223; chebi:84647), C21H39NO4, charge 0, SMILES CCCC/C=C\CCCCCCCC(=O)O[C@H](CC(=O)[O-])C[N+](C)(C)C
- CoA (MNXM727276; chebi:57287), C21H32N7O16P3S, charge -4, SMILES CC(C)(COP(=O)([O-])OP(=O)([O-])OC[C@H]1O[C@@H](N2C=NC3=C2N=CN=C3N)[C@H](O)[C@@H]1OP(=O)([O-])[O-])[C@@H](O)C(=O)NCCC(=O)NCCS

The same reaction in each source database:
- Rhea 44848: (9Z)-tetradecenoyl-CoA + (R)-carnitine = O-(9Z)-tetradecenoyl-(R)-carnitine + CoA
